AT2G40250, GDSL esterase/lipase (Arabidopsis thaliana)
======================================================

Lipid-related gene in the LIPID MAPS Proteome Database (LMP010293). Gene ID 818617. UniProt Q9SIZ6.

Synonyms: T7M7.5
Alternate names: GDSL esterase/lipase
EC Number: 3.1.1.-
Similarity: Belongs to the 'GDSL' lipolytic enzyme family. {ECO:0000305}.
Subcellular Location: Secreted {ECO:0000305}.
BioCyc pathways: triacylglycerol degradation
GO function: hydrolase activity, acting on ester bonds (IEA)
GO process: lipid catabolic process (IEA)
GO component: extracellular region (IEA)
Domains: Lipase, GDSL